Caption: Methods for the synthesis of oligopeptidyl diaryl phosponates: the approach based on the three-component Birum–Oleksyszyn condensation followed by one-step incorporation of a peptide fragment (pathway a), an alternative version with the reverse order of the reactions (pathway b).
Paper: Recent Developments in Peptidyl Diaryl Phoshonates as Inhibitors and Activity-Based Probes for Serine Proteases. Marta Maślanka, et al. Pharmaceuticals (Basel). 2019 Jun;12(2):86. PMC6631691, S3
Pathway figure: Recent Developments in Peptidyl Diaryl Phoshonates as Inhibitors and Activity-Based Probes for Serine Proteases
